Organism: Mycobacteriaceae
Source: RegPrecise 3
Regulator type: Transcription factor
Genomes: Mycobacterium sp. JLS (6 genes); Mycobacterium vanbaalenii PYR-1 (7 genes)
Most common sites: TATGTCATGAATGTTTCAAG, TGTTTCAAGTTCTTTAAAAT, ATTTTAAAGAACTTGAAACA, CTTGAAACATTCATGACATA, GCTGAAACATTTATGACATA, TATGTCATAAATGTTTCAGC

Regulated gene orthologs, most conserved first:
- COG0121 (Predicted glutamine amidotransferase): 2 of 2 genomes (Mjls_0224, Mvan_2921)
- eutR (Transcriptional regulator of ethanolamine utilization, RpiR family): 2 of 2 genomes (Mjls_0225, Mvan_2922)
- eutB (glutamine synthetase family protein): 2 of 2 genomes (Mjls_0223, Mvan_2920)
- eutT (Ethanolamine permease, APC family): 2 of 2 genomes (Mjls_0222, Mvan_2919)
- PF04909 (Amidohydrolase 2): 2 of 2 genomes (Mjls_0221, Mvan_2917)
- COG1982 (Arginine/lysine/ornithine decarboxylases): 2 of 2 genomes (Mjls_0220, Mvan_2916)

Regulog: EutR - Mycobacteriaceae
Biological process: Ethanolamine utilization
Effector: Ethanolamine
Regulator family: RpiR
